Pathway figure: Revised biosynthesis of dehydrophos
Paper: Revisiting the biosynthesis of dehydrophos reveals a tRNA-dependent pathway. Despina J. Bougioukou, et al. Proc Natl Acad Sci U S A. 2013 Jul 2;110(27):10952-10957. PMC3704017, F5

Caption: Revised biosynthesis of dehydrophos. (A) Proposed model for the biosynthesis of dehydrophos based on precedent in dehydroalanine formation. (B) Proposed model for the biosynthesis of dehydrophos based on the in vitro biochemical analysis of DhpD, DhpH, DhpK, and DhpJ. (C) Alternative mechanism for the PLP domain of DhpH. A single capital letter denotes proteins participating in the DHP biosynthesis. Capital letters X and Y denote hypothetical proteins that are not present in the DHP biosynthetic gene cluster.
